Automatic matches of the figure's words to Homo sapiens gene names (unchecked): MAPK14, MAPK3, MAPK8, MAPK1, MAPK12, MAPK11, PPARA, MAPK13, MAPK10, MAPK9

Caption: Solid lines show relationships established with experimental evidence. Red dash lines show our hypothesis for how JTT-705 induces the activation of the p38 MAPK pathway. Color and line schema are the same as those in .
Paper: Drug Discovery Using Chemical Systems Biology: Identification of the Protein-Ligand Binding Network To Explain the Side Effects of CETP Inhibitors. Li Xie, et al. PLoS Comput Biol. 2009 May;5(5):e1000387. PMC2676506, Figure 5
Pathway figure: Drug Discovery Using Chemical Systems Biology: Identification of the Protein-Ligand Binding Network To Explain the Side Effects of CETP Inhibitors
